# Familial hemophagocytic lymphohistiocytosis
KEGG disease H00109
Category: Primary immunodeficiency

Familial hemophagocytic lymphohistiocytosis (FHL) is an autosomal recessive disorder with uncontrolled activation of T cells and macrophages (hemophagocytic activation) that infiltrate into liver, spleen, bone marrow, and CNS. The symptoms include fever, hepatosplenomegaly, and cytopenia. Homozygous and heterozygous gene mutations of perforin, the major immune cytotoxic protein, were detected with frequency between 15% and 50% of all FHPL patients. UNC13D is the second gene associated with FHPL. The encoded protein (Munc13-4) is important for cytolytic granule exocytosis. Recently a third FHPL associated gene on chromosome 6q24 with mutations in STX11 was identified. The encoded protein, t-SNARE syntaxin 11, also plays a role in intracellular trafficking, but its precise role is not known.

Genes
- (FHL2) PRF1 (perforin 1)
- (FHL3) UNC13D (unc-13 homolog D)
- (FHL4) STX11 (syntaxin 11)
- (FHL5) STXBP2 (syntaxin binding protein 2)
- (FHL6) RC3H1 (ring finger and CCCH-type domains 1)

Pathways
- SNARE interactions in vesicular transport (hsa04130)

Drugs
- Emapalumab

Parent group
- Disorders of adaptive immunity
- Primary immunodeficiency disease

Classification
- Human diseases in ICD-11 classification > 04 Diseases of the immune system > Primary immunodeficiencies > 4A01  Primary immunodeficiencies due to disorders of adaptive immunity

Cross-references
- ICD-11: 4A01.23
- MeSH: D051359
- OMIM: 267700 603553 608898 603552 613101 618998

References
- Janka G and zur Stadt U. Familial and acquired hemophagocytic lymphohistiocytosis. Hematology Am Soc Hematol Educ Program 82-8 (2005) PMID:16304363 [FHL2, FHL3, FHL4]
- Kumar A et al. Current perspectives on primary immunodeficiency diseases. Clin Dev Immunol 13:223-59 (2006) PMID:17162365 [FHL2, FHL3, FHL4]
- Geha RS et al. Primary immunodeficiency diseases: an update from the International Union of Immunological Societies Primary Immunodeficiency Diseases Classification Committee. J Allergy Clin Immunol 120:776-94 (2007) PMID:17952897 [FHL2, FHL3, FHL4]
- Cetica V et al. STXBP2 mutations in children with familial haemophagocytic lymphohistiocytosis type 5. J Med Genet 47:595-600 (2010) PMID:20798128 [FHL5]
- Tavernier SJ et al. A human immune dysregulation syndrome characterized by severe hyperinflammation with a homozygous nonsense Roquin-1 mutation. Nat Commun 10:4779 (2019) PMID:31636267 [FHL6]
